Slc38a2
Organism: Mus musculus
Protein name: Sodium-coupled neutral amino acid symporter 2

Ligands in cell-cell communication lists:
- L-Glutamine: listed by MEBOCOST; metabolite transporter; PMID 32996252, 25759021, 26724577